fhl1b (ZFIN:ZDB-GENE-031219-1)
GO-CAM causal activity model. Organism: Danio rerio.

Annotated activities:
- fhl1b acts causally upstream of or within calcium ion homeostasis [PMID 28444561]
- fhl1b acts causally upstream of or within endocrine pancreas development [PMID 26845333]
- fhl1b acts causally upstream of or within pancreas regeneration [PMID 26845333]
- fhl1b acts causally upstream of or within liver development [PMID 26845333]
- fhl1b acts causally upstream of or within locomotory behavior [PMID 25866181]